N/A, Ataxia, paralysis, or hyperactivity
Key event 764, AOP-Wiki

Level of organisation: Organ
Organ: skeletal muscle tissue
Component: process ataxia (MP:0001393), action increased
Component: process hyperactivity (MP:0001399), action increased
Component: process paralysis (MP:0000753), action increased
Upstream events: hyperpolarisation, neuron
Downstream events: Increased Mortality

Part of:
- Glutamate-gated chloride channel activation leading to acute mortality (AOP 113, as key event)